A lipid-related gene of Arabidopsis thaliana (LIPID MAPS Proteome Database).

GO function: hydrolase activity (IEA)
GO process: lipid metabolic process (IEA)
Domains: Alpha/Beta hydrolase fold; Fungal lipase-like domain

Name of this entry: AT5G42930, lipase class 3-like protein (Arabidopsis thaliana).